A mathematical model


Rules and equations
- d(BMK1)/dt = v10b - v10a
- d(MRNA)/dt = v19 - v18
- d(NFATc)/dt = v14 - (v1 + v15)
- d(NFATn)/dt = v1 + v16 - (v17 + v18)
- d(NFATpc)/dt = v2 + v15 - (v9 + v14)
- d(NFATpn)/dt = v17 - (v2 + v16)
- d(GSK3betac)/dt = v12b + v15b - (v3 + v12a + v15a)
- d(GSK3betan)/dt = v3 + v17b - v17a
- d(CaNc)/dt = -v6
- d(CaNc_star)/dt = v6 + v11b + v13b + v14b - (v4 + v7 + v11a + v13a + v14a)
- d(CaNn_star)/dt = v4 + v16b - v16a
- d(CaNn)/dt = -v6
- d(CaM)/dt = -v5
- d(CaMCa)/dt = v5 - v6
- d(MCIP)/dt = v11 - (v7 + v10 + v19)
- d(MCIPp)/dt = v10 + v13 - (v11 + v12)
- d(MCIPpp)/dt = v12 - (v8 + v13)
- d(Comp1)/dt = v7
- d(Comp2)/dt = v8
- d(Comp3)/dt = v9
- d(P1433)/dt = -(v8 + v9)
- d(MCIP_BMK1)/dt = v10a - v10b
- d(MCIPp_CaNc_star)/dt = v11a - v11b
- d(MCIPp_GSK3betac)/dt = v12a - v12b
- d(MCIPpp_CaNc_star)/dt = v13a - v13b
- d(NFATpc_CaNc_star)/dt = v14a - v14b
- d(NFATc_GSK3betac)/dt = v15a - v15b
- d(NFATpn_CaNn_star)/dt = v16a - v16b
- d(NFATn_GSK3betan)/dt = v17a - v17b
- v1 = k29 * NFATc
- v2 = k30 * NFATpn
- v3 = k31 * GSK3betac - k32 * GSK3betan
- v4 = k33 * CaNc_star - k34 * CaNn_star
- v5 = k1 * CaM * Ca^4 - k2 * CaMCa
- v6 = k3 * CaMCa * CaNc - k4 * CaNc_star
- v7 = k5 * CaNc_star * MCIP - k6 * Comp1
- v8 = k19 * P1433 * MCIPpp - k20 * Comp2
- v9 = k27 * NFATpc * P1433 - k28 * Comp3
- v10a = k7 * MCIP * BMK1 - k8 * MCIP_BMK1
- v10b = k9 * MCIP_BMK1
- v10 = v10a + v10b
- v11a = k10 * MCIPp * CaNc_star - k11 * MCIPp_CaNc_star
- v11b = k12 * MCIPp_CaNc_star
- v11 = v11a + v11b
- v12a = k13 * MCIPp * GSK3betac - k14 * MCIPp_GSK3betac
- v12b = k15 * MCIPp_GSK3betac
- v12 = v12a + v12b
- v13a = k16 * MCIPpp * CaNc_star - k17 * MCIPpp_CaNc_star
- v13b = k18 * MCIPpp_CaNc_star
- v13 = v13a + v13b
- v14a = k21 * NFATpc * CaNc_star - k22 * NFATpc_CaNc_star
- v14b = k23 * NFATpc_CaNc_star
- v14 = v14a + v14b
- v15a = k24 * NFATc * GSK3betac - k25 * NFATc_GSK3betac
- v15b = k26 * NFATc_GSK3betac
- v15 = v15a + v15b
- v16a = k35 * NFATpn * CaNn_star - k36 * NFATpn_CaNn_star
- v16b = k37 * NFATpn_CaNn_star
- v16 = v16a + v16b
- v17a = k38 * NFATn * GSK3betan - k39 * NFATn_GSK3betan
- v17b = k40 * NFATn_GSK3betan
- v17 = v17a + v17b
- v18 = k41 * NFATn - k42 * MRNA
- v19 = k43 * MRNA - ln(2) / t_half * MCIP

Parameters
BMK1 = 0.012 micromolar; MRNA = 0.000333 micromolar; NFATc = 2e-05 micromolar; NFATn = 0.000499 micromolar; NFATpc = 0.00494 micromolar; NFATpn = 8.01e-05 micromolar; GSK3betac = 0.17 micromolar; GSK3betan = 0.339 micromolar; CaNc = 0.91 micromolar; CaNc_star = 0.0275 micromolar; CaNn_star = 0.0568 micromolar; CaNn = 0.0057 micromolar
CaM = 25.2 micromolar; CaMCa = 7.88e-07 micromolar; MCIP = 0.000215 micromolar; MCIPp = 0.00776 micromolar; MCIPpp = 0.0798 micromolar; Comp1 = 0.00521 micromolar; Comp2 = 0.283 micromolar; Comp3 = 0.014 micromolar; P1433 = 0.708 micromolar; MCIP_BMK1 = 2.14e-05 micromolar; MCIPp_CaNc_star = 0.000107 micromolar; MCIPp_GSK3betac = 0.0011 micromolar
MCIPpp_CaNc_star = 0.0011 micromolar; NFATpc_CaNc_star = 8.15e-05 micromolar; NFATc_GSK3betac = 1.36e-06 micromolar; NFATpn_CaNn_star = 2.27e-06 micromolar; NFATn_GSK3betan = 8.46e-05 micromolar; k1 = 5; k2 = 100; k3 = 2760 second order rate constant; k4 = 0.072 first order rate constant; k5 = 50 second order rate constant; k6 = 0.0567 first order rate constant; k7 = 5 second order rate constant
k8 = 0.1 first order rate constant; k9 = 0.5 first order rate constant; k10 = 0.1 second order rate constant; k11 = 0.1 first order rate constant; k12 = 0.1 first order rate constant; k13 = 0.5 second order rate constant; k14 = 0.5 first order rate constant; k15 = 0.1 first order rate constant; k16 = 0.1 second order rate constant; k17 = 0.1 first order rate constant; k18 = 0.1 first order rate constant; k19 = 0.5 second order rate constant
k20 = 0.1 first order rate constant; k21 = 0.15 second order rate constant; k22 = 0.15 first order rate constant; k23 = 0.15 first order rate constant; k24 = 0.1 second order rate constant; k25 = 0.15 first order rate constant; k26 = 0.1 first order rate constant; k27 = 0.4 second order rate constant; k28 = 0.1 first order rate constant; k29 = 0.4 first order rate constant; k30 = 0.1 first order rate constant; k31 = 0.1 first order rate constant
k32 = 0.05 first order rate constant; k33 = 0.114 first order rate constant; k34 = 0.0552 first order rate constant; k35 = 0.15 second order rate constant; k36 = 0.1 first order rate constant; k37 = 0.2 first order rate constant; k38 = 0.1 second order rate constant; k39 = 0.1 first order rate constant; k40 = 0.1 first order rate constant; k41 = 0.02 first order rate constant; k42 = 0.03 first order rate constant; k43 = 0.03 first order rate constant
t_half = 15 minute; Ca = 0.2 micromolar

This is Cui2008_CardiacMyocytes (BioModels MODEL1172425728).

Publication: doi:10.1007/978-3-540-69389-5_14, doi:10.1007%2F978-3-540-69389-5_14

This a model from the article:
Simulating Complex Calcium-Calcineurin Signaling Network
Jiangjun Cui and Jaap A. Kaandorp Lecture Notes in Computer Science 2008; Volume 5103/2008;110-119 doi:10.1007/978-3-540-69389-5_14 ,
Abstract:
Understanding of processes in which calcium signaling is involved is of fundamental importance in systems biology and has many applications in medicine. In this paper we have studied the particular case of the complex calcium-calcineurin-MCIP-NFAT signaling network in cardiac myocytes, the understanding of which is critical for treatment of pathologic hypertrophy and heart failure. By including some most recent experimental findings, we constructed a computational model totally based on biochemical principles. The model can correctly predict the mutant (MCIP1− / −) behavior under different stress such as PO (pressure overload) and CaN* (activated calcineurin) overexpression.
This model was taken from the CellML repository and automatically converted to SBML.
The original model was: Jiangjun Cui and Jaap A. Kaandorp, (2008) -version02
The original CellML model was created by:
Lloyd, Catherine, May
The University of Auckland
The Bioengineering Institute